Increase, sex ratio (F/M) leads to Increase, developmental abnormalities
Key event relationship 2742, AOP-Wiki
Upstream event: Increase, sex ratio (F/M)
Downstream event: Increase, developmental abnormalities

Part of:
- Alcohol dehydrogenase leading to reproductive dysfunction (AOP 465)